2,8-dihydroxyquinoline
Homo sapiens, Comparative Toxicogenomics Database, MeSH C049535

Effects on cell and tissue processes:
- [Ribavirin affects heterocycle metabolic process] which results in increased abundance of 2,8-dihydroxyquinoline, in Lung, Cell Line, Tumor (PMID 36529159)
